GIT1 (Homo sapiens): relations recorded in Comparative Toxicogenomics Database

GIT1 is affected by 2,4,6-tribromophenol [PMID 31675489]; 2,4-dibromophenyl 2,4,6-tribromophenyl ether [PMID 31675489]; 3,3',5,5'-tetrabromobisphenol A [PMID 31675489]; FR900359 [PMID 37730182]; N(alpha)-methyl-L-tryptophan [PMID 31054353]; aflatoxin B1 [PMID 30157460]; all-trans-retinoic acid [PMID 33167477]; aristolochic acid A [PMID 33212167]; atrazine [PMID 22378314]; bisphenol A [PMID 31601247, 31675489, 33376534]; bortezomib [PMID 20977926]; caffeine [PMID 35688186]; calcium dichloride [PMID 25824407]; cisplatin [PMID 27392435]; coumarin [PMID 35688186]; decabromodiphenyl ether [PMID 31675489]; diazinon [PMID 22964155]; doxorubicin [PMID 29803840]; fulvestrant [PMID 31601247]; ivermectin [PMID 32959892]; paracetamol [PMID 22230336, 29067470]; sunitinib [PMID 31533062]; urethane [PMID 28818685].